CYB2 (SGD:S000004518)
GO-CAM causal activity model. Organism: Saccharomyces cerevisiae S288C.

Annotated activities:
- CYB2 has L-lactate dehydrogenase (cytochrome) activity [PMID 3004948]
- CYB2 acts in lactate metabolic process [PMID 8492799]
Other statements:
- CYB2 (located in mitochondrial intermembrane space) [PMID 6290489]
- CYB2 (located in mitochondrion) [PMID 11502169]
- CYB2 (located in nucleus) [PMID 26928762]